Reaction: Benzyloxycarbonyl-Phe + Tyr-Ala = Benzyloxycarbonyl-Phe-Tyr-Ala + H2O
Not balanced or not checked.

The same reaction in each source database:
- SABIO-RK: H2O + Benzyloxycarbonyl-Phe-Tyr-Ala = Tyr-Ala + Benzyloxycarbonyl-Phe

Names: thermolysin
EC numbers: 3.4.24.27 (thermolysin)
Source identifiers: SABIO-RK 13871
MetaNetX MNXR132414
